HrcA regulon
Thermus aquaticus Y51MC23, RegPrecise 3

Biological process: Heat shock response
Effector: Heat shock
Regulator family: HrcA
Regulator locus tag: TaqDRAFT_3910
Regulog: HrcA - Deinococcus-Thermus
Regulator type: Transcription factor
Regulation mode: repressor
Size: 3 genes in 2 operons
Method: comparative genomics reconstruction; positions are relative to the first gene's start codon

Regulated operons:
- groS-groL. Site: TTGACACTCTCGCCCTTGGAGCGTCAA at -41 (score 7). Genes: groS (TaqDRAFT_4600): Heat shock protein 60 family co-chaperone GroES; groL (TaqDRAFT_4601): Heat shock protein 60 family chaperone GroEL.
- COG2331. Site: TTGACACTCAATGGCTTTGAGTGTCAG at -50 (score 7.2). Genes: COG2331 (TaqDRAFT_5069): Conserved hypothetical protein.
